outer membrane protein, multidrug efflux system
KEGG ortholog K15550
Symbol: mdtP

## Functional classification
KEGG Orthology (KO) > Brite Hierarchies > Protein families: signaling and cellular processes > Transporters
Transporters > Other transporters > Pores ion channels

## Genes in model organisms
Escherichia coli K-12 MG1655: mdtP

## Cross-references
COG: COG1538
TC: 1.B.17.3.9

## References
Sulavik MC et al. Antibiotic susceptibility profiles of Escherichia coli strains lacking multidrug efflux pump genes. Antimicrob Agents Chemother 45:1126-36 (2001) doi:10.1128/AAC.45.4.1126-1136.2001
Shimada T et al. Involvement of the leucine response transcription factor LeuO in regulation of the genes for sulfa drug efflux. J Bacteriol 191:4562-71 (2009) doi:10.1128/JB.00108-09
